DTTP biosynthesis in Shouchella clausii (strain KSM-K16) (Alkalihalobacillus clausii)

Class: Pyrimidine metabolism

Member: Thymidylate synthase, gene thyA (ABC2955), UniProt Q5WDS1, EC 2.1.1.45
  dUMP + (6R)-5,10-methylene-5,6,7,8-tetrahydrofolate = 7,8-dihydrofolate + dTMP [RHEA:12104]
  Location: Cytoplasm
  Function: Catalyzes the reductive methylation of 2'-deoxyuridine-5'-monophosphate (dUMP) to 2'-deoxythymidine-5'-monophosphate (dTMP) while utilizing 5,10-methylenetetrahydrofolate (mTHF) as the methyl donor and reductant in the reaction, yielding dihydrofolate (DHF) as a by-product. This enzymatic reaction provides an intracellular de novo source of dTMP, an essential precursor for DNA biosynthesis.
  Evidence for the pathway: by sequence model
